One subsystem of plata_orig_xml (BioModels MODEL2408040005), a genome-scale metabolic model of an unnamed organism: 60 reactions and 7 genes.

- 4_Aminobutanoate [extracellular] + H [extracellular] ⇌ 4_Aminobutanoate [cytoplasm] + H [cytoplasm]. 4 aminobutyrate reversible transport in via proton symport, no gene assigned.
- Acetaldehyde [extracellular] ⇌ Acetaldehyde [cytoplasm]. Acetaldehyde reversible transport, no gene assigned.
- Acetate [extracellular] + H [extracellular] ⇌ Acetate [cytoplasm] + H [cytoplasm]. Acetate reversible transport via proton symport, no gene assigned.
- Choline [extracellular] ⇌ Choline [cytoplasm]. Choline uniport, encoded by PFL0620c.
- Citrate [extracellular] + H [extracellular] ⇌ Citrate [cytoplasm] + H [cytoplasm]. Citrate reversible transport via symport, no gene assigned.
- CO2 [extracellular] ⇌ CO2 [cytoplasm]. CO2 transporter via diffusion, no gene assigned.
- H [extracellular] + D_Lactate [extracellular] ⇌ H [cytoplasm] + D_Lactate [cytoplasm]. D LACt2, no gene assigned.
- Ethanolamine [extracellular] + H [extracellular] → Ethanolamine [cytoplasm] + H [cytoplasm]. Ethanolamine transport in via proton symport, no gene assigned.
- Fe2 [extracellular] → Fe2 [cytoplasm]. Iron  II  transport, encoded by PFF0450c.
- Formate [extracellular] ⇌ Formate [cytoplasm]. Formate transport via diffusion, no gene assigned.
- Fumarate [extracellular] + H [extracellular] ⇌ Fumarate [cytoplasm] + H [cytoplasm]. Fumarate reversible transport via symport, no gene assigned.
- D Glucosamine 6 phosphate [extracellular] ⇌ D Glucosamine 6 phosphate [cytoplasm]. D glucosamine 6 phosphate reversible uniport, no gene assigned.
- D_Glucosamine [extracellular] ⇌ D_Glucosamine [cytoplasm]. Glucosamine transport (uniport), no gene assigned.
- lycocholate [extracellular] + Bicarbonate [cytoplasm] ⇌ lycocholate [cytoplasm] + Bicarbonate [extracellular]. Glycocholate transport via bicarbonate countertransport, no gene assigned.
- D_Glucose [extracellular] ⇌ D_Glucose [cytoplasm]. GLCt1r, encoded by PFB0210c.
- Glycerol [cytoplasm] ⇌ Glycerol [extracellular]. Glycerol transport via channel, encoded by PF11_0338.
- Hydrogen_peroxide [extracellular] ⇌ Hydrogen_peroxide [cytoplasm]. Hydrogen peroxide transport via diffusion, no gene assigned.
- h2o2 [apicoplast] ⇌ Hydrogen_peroxide [cytoplasm]. H2O2tap, no gene assigned.
- H2O [extracellular] ⇌ H2O [cytoplasm]. H2O transport via diffusion, encoded by PF11_0338.
- H [extracellular] + L_Malate [extracellular] ⇌ H [cytoplasm] + L_Malate [cytoplasm]. L malate reversible transport via proton symport, no gene assigned.
- 2_Oxoglutarate [cytoplasm] + L_Malate [extracellular] ⇌ 2_Oxoglutarate [extracellular] + L_Malate [cytoplasm]. Alpha ketoglutaratemalate transporter, no gene assigned.
- 2_Oxoglutarate [extracellular] + H [extracellular] ⇌ 2_Oxoglutarate [cytoplasm] + H [cytoplasm]. 2 oxoglutarate reversible transport via symport, no gene assigned.
- Maltose [extracellular] ⇌ Maltose [cytoplasm]. Maltose transport (uniport), no gene assigned.
- Methylglyoxal [cytoplasm] → Methylglyoxal [extracellular]. Methylglyoxal transport (cytosol to extracellular), no gene assigned.
- Ammonium [extracellular] ⇌ Ammonium [cytoplasm]. Ammonia reversible transport, encoded by PF11_0338.
- H [extracellular] + Nitrite [extracellular] ⇌ H [cytoplasm] + Nitrite [cytoplasm]. Nitrite transport in via proton symport, reversible, encoded by PFC0725c.
- H [extracellular] + Nitrate [extracellular] ⇌ H [cytoplasm] + Nitrate [cytoplasm]. NO3t2rpp, encoded by PFC0725c.
- Nitric_oxide [extracellular] ⇌ Nitric_oxide [cytoplasm]. NO transport (diffusion), no gene assigned.
- O2 [extracellular] ⇌ O2 [cytoplasm]. O2 transport  diffusion, no gene assigned.
- octanoate n C80 [extracellular] ⇌ octanoate n C80 [cytoplasm]. Octanoate transport via diffusion, no gene assigned.
- Ornithine [extracellular] → Ornithine [cytoplasm]. ORNtiDF, no gene assigned.
- Propionate n C30 [extracellular] → Propionate n C30 [cytoplasm]. PPAt, no gene assigned.
- H [extracellular] + Putrescine [extracellular] → H [cytoplasm] + Putrescine [cytoplasm]. Putrescine transport in via proton symport, reversible, no gene assigned.
- D_Sorbitol [extracellular] ⇌ D_Sorbitol [cytoplasm]. SBT Dt, no gene assigned.
- 2 Bicarbonate [cytoplasm] + Sulfate [extracellular] → 2 Bicarbonate [extracellular] + Sulfate [cytoplasm]. Sulfate transport via bicarbonate countertransport, no gene assigned.
- Sulfate [extracellular] → Sulfate [cytoplasm]. Sulfate irreversible uniport, no gene assigned.
- H [extracellular] + Spermidine [extracellular] → H [cytoplasm] + Spermidine [cytoplasm]. Spermidine transport, no gene assigned.
- H [extracellular] + Succinate [extracellular] ⇌ H [cytoplasm] + Succinate [cytoplasm]. Succinate transport via proton symport, no gene assigned.
- tetradecanoate n C140 [extracellular] → tetradecanoate n C140 [cytoplasm]. TTDCAt, no gene assigned.
- Urea [extracellular] ⇌ Urea [cytoplasm]. Urea transport via facilitate diffusion, no gene assigned.
- 4 Amino 5 hydroxymethyl 2 methylpyrimidine [extracellular] ⇌ 4 Amino 5 hydroxymethyl 2 methylpyrimidine [cytoplasm]. 4AHMMPtr, no gene assigned.
- Hemoglobin [extracellular] → Hemoglobin [cytoplasm]. HBtr, no gene assigned.
- Hexanoate n C60 [extracellular] ⇌ Hexanoate n C60 [cytoplasm]. HXAt, no gene assigned.
- gthox_protein [cytoplasm] → gthox_protein [extracellular]. G_Protein_t, encoded by PFA0590w.
- trdox [mitochondria] ⇌ Oxidized_thioredoxin [cytoplasm]. Trdox_tmt, no gene assigned.
- gthrd [mitochondria] ⇌ Reduced_glutathione [cytoplasm]. GTHRDtmt, no gene assigned.
- Reduced_glutathione [cytoplasm] → Reduced_glutathione [extracellular]. GTHRDte, encoded by PFA0590w.
- Reduced_glutathione [extracellular] → Reduced_glutathione [cytoplasm]. GTHRDti, no gene assigned.
- gthox [apicoplast] ⇌ Oxidized_glutathione [cytoplasm]. GTHRDtap, no gene assigned.
- Oxidized_glutathione [cytoplasm] → Oxidized_glutathione [extracellular]. GTHOXte, encoded by PFA0590w.
- Oxidized_glutathione [extracellular] → Oxidized_glutathione [cytoplasm]. Oxidized glutathione irreversible uniport, no gene assigned.
- H [cytoplasm] + Pyruvate [cytoplasm] → H [extracellular] + Pyruvate [extracellular]. PYRt2r, no gene assigned.
- Nicotinamide adenine dinucleotide phosphate reduced [cytoplasm] ⇌ Nicotinamide adenine dinucleotide phosphate reduced [mitochondria]. NADPHtmt, no gene assigned.
- NADP+ [cytoplasm] ⇌ NADP+ [mitochondria]. NADPtmt, no gene assigned.
- D_Fructose [extracellular] ⇌ D_Fructose [cytoplasm]. D-fructose transport in via uniport, encoded by PFB0210c.
- D_Mannose [extracellular] ⇌ D_Mannose [cytoplasm]. Mannose transport (uniport), encoded by PFB0210c.
- Phosphate [extracellular] ⇌ Phosphate [cytoplasm]. Phosphate reversible transport via symport, encoded by MAL13P1_206.
- 2 Bicarbonate [cytoplasm] + xalate [extracellular] → 2 Bicarbonate [extracellular] + xalate [cytoplasm]. Oxalate transport via bicarbonate countertransport, no gene assigned.
- xalate [cytoplasm] + 2 Sulfate [extracellular] → xalate [extracellular] + 2 Sulfate [cytoplasm]. Sulfate transport via oxalate countertransport (2:1), no gene assigned.
Boundary reactions, extracellular, leaves the system: gthox_protein.

Subsystem: Transport